Organism: Polynucleobacter asymbioticus (strain DSM 18221 / CIP 109841 / QLW-P1DMWA-1) (Polynucleobacter necessarius subsp. asymbioticus)

Sub-pathway: dUMP from dCTP (dUTP route)
Step 2 of 2: Deoxyuridine 5'-triphosphate nucleotidohydrolase, gene dut (Pnuc_1743), UniProt A4SZP2, EC 3.6.1.23
  dUTP + H2O = dUMP + diphosphate + H(+) [RHEA:10248]
  Cofactors: Mg(2+)
  Evidence for the pathway: by sequence model

Pathway: dUMP biosynthesis (pyrimidine metabolism) in Polynucleobacter asymbioticus (strain DSM 18221 / CIP 109841 / QLW-P1DMWA-1) (Polynucleobacter necessarius subsp. asymbioticus).
